N(6),N(6)-dimethyl-L-lysyl(27)-[histone H3] + S-adenosyl-L-methionine = N(6),N(6),N(6)-trimethyl-L-lysyl(27)-[histone H3] + S-adenosyl-L-homocysteine + H(+)
Rhea reaction RHEA:60304

Left side:
- N(6),N(6)-dimethyl-L-lysyl(27)-[histone H3]: GENERIC:15539; reactive part N(6),N(6)-dimethyl-L-lysine residue (CHEBI:61976, position 27)
- S-adenosyl-L-methionine [S-adenosyl-L-methionine zwitterion]: CHEBI:59789; formula C15H23N6O5S, charge 1; SMILES C[S+](CC[C@H]([NH3+])C(=O)[O-])C[C@H]1O[C@@H](n2cnc3c(N)ncnc32)[C@H](O)[C@@H]1O
Right side:
- N(6),N(6),N(6)-trimethyl-L-lysyl(27)-[histone H3]: GENERIC:15535; reactive part N(6),N(6),N(6)-trimethyl-L-lysine residue (CHEBI:61961, position 27)
- S-adenosyl-L-homocysteine [S-adenosyl-L-homocysteine zwitterion]: CHEBI:57856; formula C14H20N6O5S, charge 0; SMILES Nc1ncnc2c1ncn2[C@@H]1O[C@H](CSCC[C@H]([NH3+])C(=O)[O-])[C@@H](O)[C@H]1O
- H(+) [hydron]: CHEBI:15378; formula H, charge 1; SMILES [H+]
Reaction SMILES (left to right): *N[C@@H](CCCC[NH+](C)C)C(*)=O.C[S+](CC[C@H]([NH3+])C(=O)[O-])C[C@H]1O[C@@H](N2C=NC3=C2N=CN=C3N)[C@H](O)[C@@H]1O>>*N[C@@H](CCCC[N+](C)(C)C)C(*)=O.NC1=NC=NC2=C1N=CN2[C@@H]1O[C@H](CSCC[C@H]([NH3+])C(=O)[O-])[C@@H](O)[C@H]1O.[H+]
Status: approved, chemically balanced.
Cross-references: MetaCyc RXN-20612
Comment: RHEA:60304 part of RHEA:60292
Specific form of: N(6),N(6)-dimethyl-L-lysyl-[histone] + S-adenosyl-L-methionine = N(6),N(6),N(6)-trimethyl-L-lysyl-[histone] + S-adenosyl-L-homocysteine + H(+) (RHEA:21840)

Literature: PMID:21317239, PMID:15231737, PMID:12435631, PMID:19026780, PMID:12351676, PMID:17200670
